Organism: Staphylococcus aureus subsp. aureus USA300_TCH1516
Source: Abasy Atlas

Targets (2):
- USA300HOU_2035, accessory gene regulator protein A
- Sauraur_010100004467, accessory gene regulator protein A

Regulon: Sauraur_010100005896 regulon
